Dacomitinib
KEGG drug group DG01793

## Class
  Antineoplastic
  DG01918  Tyrosine kinase inhibitor
  DG01917  Receptor tyrosine kinase inhibitor
  DG03162  EGFR inhibitor
  Metabolizing enzyme inhibitor
  DG01645  CYP2D6 inhibitor

## Members
  D09883  Dacomitinib (INN)
  D10514  Dacomitinib (USAN); Dacomitinib hydrate (JAN)  <US>

## Comment
  ATC code: L01EB07
